PSMD1: innate immunity interactions
Curated in InnateDB. Organism: Homo sapiens.

- PSMD1 interacts with PTGS2 (physical association). anti tag coimmunoprecipitation, epithelial cell, cervical cancer cell line, PMID 17429597; affinity chromatography technology, PMID 17429597; coimmunoprecipitation, epithelial cell, cervical cancer cell line, PMID 17429597
- PSMD1 interacts with TRAF6 (physical association). tandem affinity purification, PMID 14743216; anti tag coimmunoprecipitation, embryonic kidney cell line, PMID 14743216; affinity chromatography technology, PMID 14743216